Drug: Anrukinzumab (USAN)
KEGG drug D08857

Properties
* Formula: C6452H9954N1714O2024S46
* Exact mass: 145301.5817
* Mol weight: 145391.3306
* Type: Peptide
* Sequence: (A chain) EVQLVESGGG LVQPGGSLRL SCAASGFTFI SYAMSWVRQA PGKGLEWVAS ISSGGNTYYP DSVKGRFTIS RDNAKNSLYL QMNSLRAEDT AVYYCARLDG YYFGFAYWGQ GTLVTVSSAS TKGPSVFPLA PSSKSTSGGT AALGCLVKDY FPEPVTVSWN SGALTSGVHT FPAVLQSSGL YSLSSVVTVP SSSLGTQTYI CNVNHKPSNT KVDKKVEPKS CDKTHTCPPC PAPEALGAPS VFLFPPKPKD TLMISRTPEV TCVVVDVSHE DPEVKFNWYV DGVEVHNAKT KPREEQYNST YRVVSVLTVL HQDWLNGKEY KCKVSNKALP APIEKTISKA KGQPREPQVY TLPPSREEMT KNQVSLTCLV KGFYPSDIAV EWESNGQPEN NYKTTPPVLD SDGSFFLYSK LTVDKSRWQQ GNVFSCSVMH EALHNHYTQK SLSLSPGK (B chain) EVQLVESGGG LVQPGGSLRL SCAASGFTFI SYAMSWVRQA PGKGLEWVAS ISSGGNTYYP DSVKGRFTIS RDNAKNSLYL QMNSLRAEDT AVYYCARLDG YYFGFAYWGQ GTLVTVSSAS TKGPSVFPLA PSSKSTSGGT AALGCLVKDY FPEPVTVSWN SGALTSGVHT FPAVLQSSGL YSLSSVVTVP SSSLGTQTYI CNVNHKPSNT KVDKKVEPKS CDKTHTCPPC PAPEALGAPS VFLFPPKPKD TLMISRTPEV TCVVVDVSHE DPEVKFNWYV DGVEVHNAKT KPREEQYNST YRVVSVLTVL HQDWLNGKEY KCKVSNKALP APIEKTISKA KGQPREPQVY TLPPSREEMT KNQVSLTCLV KGFYPSDIAV EWESNGQPEN NYKTTPPVLD SDGSFFLYSK LTVDKSRWQQ GNVFSCSVMH EALHNHYTQK SLSLSPGK (C chain) DIQMTQSPSS LSASVGDRVT ITCKASESVD NYGKSLMHWY QQKPGKAPKL LIYRASNLES GVPSRFSGSG SGTDFTLTIS SLQPEDFATY YCQQSNEDPW TFGGGTKVEI KRTVAAPSVF IFPPSDEQLK SGTASVVCLL NNFYPREAKV QWKVDNALQS GNSQESVTEQ DSKDSTYSLS STLTLSKADY EKHKVYACEV THQGLSSPVT KSFNRGEC (D chain) DIQMTQSPSS LSASVGDRVT ITCKASESVD NYGKSLMHWY QQKPGKAPKL LIYRASNLES GVPSRFSGSG SGTDFTLTIS SLQPEDFATY YCQQSNEDPW TFGGGTKVEI KRTVAAPSVF IFPPSDEQLK SGTASVVCLL NNFYPREAKV QWKVDNALQS GNSQESVTEQ DSKDSTYSLS STLTLSKADY EKHKVYACEV THQGLSSPVT KSFNRGEC (Disulfide bridge: A22-A95, A145-A201, A221-C218, A227-B227, A230-B230, A262-A322, A368-A426, B22-B95, B145-B201, B221-D218, B262-B322, B368-B426, C23-C92, C138-C198, D23-D92, D138-D198)

Efficacy
* Antiasthmatic, Anti-IL-13 antibody

Targets
* IL13

Class
* Immunological agent
* DG02019  Interleukin inhibitor

Classification
* Drug groups > Immunological agent > DG02019  Interleukin inhibitor
* Target-based classification of drugs > Cytokines and receptors > Cytokines > Interleukins > IL13

Comment
* Monoclonal antibody
* Treatment of asthma

Cross-references
* CAS: 910649-32-0
* PubChem: 96025540
